Alloys
Homo sapiens, Comparative Toxicogenomics Database, MeSH D000497

Alloys results in increased expression of protein:
- CRP, IL6 (PMID 27816692)
